Organism: Vibrio vulnificus (strain YJ016)

Member: tRNA-cytidine(32) 2-sulfurtransferase, gene ttcA (VV1681), UniProt Q7MKU7, EC 2.8.1.-
  cytidine(32) in tRNA + S-sulfanyl-L-cysteinyl-[cysteine desulfurase] + AH2 + ATP => 2-thiocytidine(32) in tRNA + L-cysteinyl-[cysteine desulfurase] + A + AMP + diphosphate + H(+) [RHEA:57048]
  Cofactors: Mg(2+), [4Fe-4S] cluster
  Location: Cytoplasm
  Evidence for the pathway: by sequence model

Pathway: tRNA modification in Vibrio vulnificus (strain YJ016).
